Reactions and enzymes of one metabolic pathway
1. 2,3,4-saturated fatty acyl-[acp] + NAD+ = trans-2-enoyl-[acyl-carrier protein] + NADH + H+
   enzyme:  (EC 1.3.1.M3)
   note: natural substrates, generic, protein
   ids: MetaCyc RXN-17126
Gene names in square brackets are Swiss-Prot proteins with that EC number.

Pathway: triclosan resistance (MetaCyc pathway; reactions matched in BKMS-react)